Organism: Homo sapiens
Source: HPA subcellular, main location

Members (2):
- TCHHL1, TTLL2

Category: Nuclear membrane;Nucleoli